Source: MetaCyc pathway diagram

Processes:
1. UDP-α-D-glucose <=> UDP-α-D-galactose
   catalysed by: UDP-galactose 4-epimerase; UDP-glucose 4-epimerase (needs or is activated by NAD+) (inhibited by NADH, UDP-L-arabinose, UDP-α-D-glucuronate, UDP-N-acetyl-α-D-glucosamine, NADPH, UDP-α-D-xylose, UDP); GalE; UDP-glucose 4-epimerase; UDP-galactose 4-epimerase (needs or is activated by NAD+) (inhibited by NADH); Rv3634c; UgeA [cytoplasm]; GalE (needs or is activated by NAD+) (inhibited by P1-uridyl-P2-phenyl diphosphate, UDP-6-deoxy-α-D-galactose, uridine-5'-diphosphate bromoacetol, p-(bromoacetamido)phenyl uridyl pyrophosphate, uridine-5'-diphosphate chloroacetol, UMP, P1-uridyl-P2-methyl diphosphate, 8-anilinonaphthalenesulfonate)

Pathway name: UDP-α-D-galactose biosynthesis

Identifier: PWY-7344
